SynGO synapse annotation of P2rx3
Organism: Mus musculus
Type: Gene Ontology causal activity model
Rationale: This paper shows that synaptic transmission is the same in wild type and P2X-3 receptor knockout mice (Figure 2A). However using stimulation protocols that bring about long term depression in the CA1 (Figure 3C) and CA3 (Figure 4C) and dentate gyrus (Figure 4D) there is a loss of this synaptic plasticity in the P2X3 knockout mice.. Experimental description: Material and Methods: Young adult (3-6 month) P2X3 receptor knockout (P2x3KO) mice and wild-type littermate....................

Annotated activities:
1. activity of P2rx3 [field potential recording, knockout: PMID 17074061]
   part of: modulation of chemical synaptic transmission (occurs in hippocampal mossy fiber to CA3 synapse) [PMID 17074061]

2. activity of P2rx3 [field potential recording, knockout: PMID 17074061]
   part of: modulation of chemical synaptic transmission (occurs in Schaffer collateral - CA1 synapse) [PMID 17074061]

Gene products: P2rx3